Automatic matches of the figure's words to Mus musculus gene names (unchecked): Mag, Ad, lt, cy

Caption: Schematic Model Human umbilical cord mesenchymal stem cells (hUC-MSCs) secrete exosomes containing lncRNA ENST00000629969, which functions as a “sponge” for mmu-miR-6361, leading to the release of target mRNAs. These exosome-delivered RNAs promote neuroprotection by enhancing membrane lipid remodeling and modulating glial cell functions. Specifically, they facilitate M2 polarization of glial cells, improve microglial energy metabolism, and enhance Aβ clearance via PLD1-mediated pathways. Phosphatidic acid (PA) derived from these pathways promotes recruitment and activation of mTORC1, which in turn regulates the ULK1/Beclin1-Vps34 complex to initiate autophagy, promoting the clearance of damaged mitochondria and maintaining healthy mitochondrial function (ATP production). Additionally, the pathway modulates arachidonic acid (AA) metabolism, reducing pro-inflammatory cytokine production and thereby alleviating neuroinflammation. Overall, this integrated mechanism highlights how hUC-MSC-derived exosomal lncRNA orchestrates autophagy, lipid metabolism, glial cell polarization, and inflammatory responses to confer enhanced neuroprotection
Paper: hUC-MSC-derived exosomes ameliorate Alzheimer's disease pathology through lncRNA-9969-mediated multi-target protection involving neuronal autophagy and microglial modulation. Yan Zhang, et al. Alzheimers Res Ther. 2026;18(NA). PMC12895710, F7
Pathway figure: Schematic Model Human umbilical cord mesenchymal stem cells (hUC-MSCs) secrete exosomes containing lncRNA ENST00000629969, which functions as a “sponge” for mmu-miR-6361, leading to the release of target mRNAs
